Curated chemical-gene interactions, Comparative Toxicogenomics Database
Organism: Homo sapiens

Interactions in context:
- [CYP2D6 protein results in increased metabolism of and results in decreased methylation of 3,4-Methylenedioxyamphetamine] which results in increased chemical synthesis of the compound (PMID 19576971)

Effects on cell and tissue processes:
- the compound analog results in decreased cell population proliferation, in Neurons, Cell Line, Tumor (PMID 24101030)
- the compound results in decreased cell population proliferation, in Neurons, Cell Line, Tumor (PMID 24101030)

Compound: alpha-methyldopamine (MeSH C023492)
